# acyl-CoA hydrolase
KEGG reaction R00383

## Equation
Acyl-CoA + H2O <=> CoA + Carboxylate

## Compounds
- H2O (C00001, H2O)
- CoA (C00010, C21H36N7O16P3S)
- Acyl-CoA (C00040, C22H35N7O17P3SR)
- Carboxylate (C00060, CO2R)

## Substrate-product pairs
- CoA / Acyl-CoA (RC00004)
- Acyl-CoA / Carboxylate (RC00281)

## Enzymes
- ADP-dependent short-chain-acyl-CoA hydrolase (EC 3.1.2.18)
- ADP-dependent medium-chain-acyl-CoA hydrolase (EC 3.1.2.19)
- acyl-CoA hydrolase (EC 3.1.2.20)

## Comment
- general reaction

## Cross-references
- RHEA: 16784
